Geldanamycin biosynthetic gene cluster (DoBISCUIT) (part 1 of 2)

strain NRRL 3602 (=NBRC 14620)

Genes, in cluster order
- Gelda2_00240 (AY952143 1252-428, -): putative MerR family transcriptional regulator. 4.1 transcriptional regulator
- ahba-3 (Gelda2_00250, AY952143 1364-2413, +): putative aminodehydroquinate synthase. AHBA; 2.2 modification addition of starter unit; EC 4.2.3.-
  note: ORF2; aminodehydroquinate synthase; AHBA biosynthetic pathway
  PMID 16085885: Insights into the biosynthesis of the benzoquinone ansamycins geldanamycin and herbimycin, obtained by gene sequencing and disruption. (Appl Environ Microbiol. , 2005) Curator's comment: herbimycin生合成系gene clusterのクローニングを行い、同じbenzoquinone ansamycin系のgeldanamycin のgene clusterと比較し、一部の遺伝子欠損株を作成してその生合成における関与を調べた文献。 gdm PKS clusterから30kb以上離れたところにあるgeldanamycinに関連するAHBA生合成clusterを同定し、配列解析から6つのORFsを明らかにしている。 ahba-3 : Aminodehydroquinate synthase geldanamycin PKS cluster内に唯一あるAHBA生合成遺伝子gdmOのparalogである。 Related Reference ACC O52549 NITE Rifam_00280 PmId PMID 11278540: Mutational analysis and reconstituted expression of the biosynthetic genes involved in the formation of 3-amino-5-hydroxybenzoic acid, the starter unit of rifamycin biosynthesis in amycolatopsis Mediterranei S699. (J Biol Chem. , 2001) Curator's comment: Blast id70%, 1e-125 Amycolatopsis mediterranei_rifG(aroB) 3-dehydroquinate synthase(EC 4.2.3.4) [DoBISCUIT]putative aminodehydroquinate synthase rifamycinと関連ansamycinsのPKS starter 3-amino-5-hydroxybenzoic acid (AHBA)の生合成経路について調査。関連遺伝子の不活化、異種性発現、中間体を基質とした反応確認など。 RifG: Aminodehydroquinate synthase rifH, -G, and -J genesの遺伝子産物は shikimate biosynthesis pathwayに関連する酵素に似ている。rifH, G, Jの各mutantは成長に影響を与えないので、shikimate pathwayに直接関連しないことがわかる。また、mutantでもrifamycin B産生をある程度保つことから、shikimate pathwayのgeneが代替していると考えられる。 AHBA biosynthetic genesをプラスミドに組み込んだS. coelicolor YU105を使ってAHBA生産を調べると、rifGを除いた場合はAHBA biosynthetic genesが全て揃っている場合と比較して、AHBAの生産量が約10%にまで落ちることが示されており、rifGはAH
- ahba-1c (Gelda2_00260, AY952143 3224-2427, -): putative kanosamine kinase. AHBA; 2.2 modification addition of starter unit
  note: ORF3; AHBA biosynthetic pathway
  PMID 16085885: Insights into the biosynthesis of the benzoquinone ansamycins geldanamycin and herbimycin, obtained by gene sequencing and disruption. (Appl Environ Microbiol. , 2005) Curator's comment: herbimycin生合成系gene clusterのクローニングを行い、同じbenzoquinone ansamycin系のgeldanamycin のgene clusterと比較し、一部の遺伝子欠損株を作成してその生合成における関与を調べた文献。 gdm PKS clusterから30kb以上離れたところにあるgeldanamycinに関連するAHBA生合成clusterを同定し、配列解析から6つのORFsを明らかにしている。 ahba-1c : Kinase (DAHP synthesis) 詳細記載なし。 Related Reference ACC O52554 NITE Rifam_00340 PmId PMID 11278540: Mutational analysis and reconstituted expression of the biosynthetic genes involved in the formation of 3-amino-5-hydroxybenzoic acid, the starter unit of rifamycin biosynthesis in amycolatopsis Mediterranei S699. (J Biol Chem. , 2001) PMID 12207505: Characterization of the early stage aminoshikimate pathway in the formation of 3-amino-5-hydroxybenzoic acid: the RifN protein specifically converts kanosamine into kanosamine 6-phosphate. (J Am Chem Soc. , 2002) Curator's comment: Blast id62%, 8e-55 Amycolatopsis mediterranei_rifN RifN [DoBISCUIT]kanosamine kinase --- [PMID: 11278540](2001) rifamycinと関連ansamycinsのPKS starter 3-amino-5-hydroxybenzoic acid (AHBA)の生合成経路について調査。関連遺伝子の不活化、異種性発現、中間体を基質とした反応確認など。 どちらもRifN: kinase rifNは、PKSのstarter unitであるAHBAの合成に必要十分な7genes(rifG, H, J, K, L, M, N)のひとつだが、rifH, G, Jと異なりshikimate pathway関連遺伝子には似ていない。 rifN mutantの実験から、AHBA生合成の早期段階で作用し、aminoDAHP形成か、それより前で関与することが示唆されている。 --- [PMID: 12207505](2002) rifNについての実験論文。 E.coliでHis6
- ahba-4 (Gelda2_00270, AY952143 3846-3397, -): putative aminodehydroquinate dehydratase. AHBA; 2.2 modification addition of starter unit
  note: ORF4; 5-deoxy-5-amino-3-dehydroquinate dehydratase; AHBA biosynthetic pathway
  PMID 16085885: Insights into the biosynthesis of the benzoquinone ansamycins geldanamycin and herbimycin, obtained by gene sequencing and disruption. (Appl Environ Microbiol. , 2005) Curator's comment: herbimycin生合成系gene clusterのクローニングを行い、同じbenzoquinone ansamycin系のgeldanamycin のgene clusterと比較し、一部の遺伝子欠損株を作成してその生合成における関与を調べた文献。 gdm PKS clusterから30kb以上離れたところにあるgeldanamycinに関連するAHBA生合成clusterを同定し、配列解析から6つのORFsを明らかにしている。 ahba-4: Aminodehydroquinate dehydratase 詳細記載なし。 Related Reference ACC Q7BUF8 NITE Rifam_00600 PmId PMID 11278540: Mutational analysis and reconstituted expression of the biosynthetic genes involved in the formation of 3-amino-5-hydroxybenzoic acid, the starter unit of rifamycin biosynthesis in amycolatopsis Mediterranei S699. (J Biol Chem. , 2001) Curator's comment: Blast id68%, 6e-49 Amycolatopsis mediterranei_rifJ Aminodehydroquinate dehydratase rifH, -G, and -J genesの遺伝子産物は shikimate biosynthesis pathwayに関連する酵素に似ている。rifH, G, Jの各mutantは成長に影響を与えないので、shikimate pathwayに直接関連しないことがわかる。また、mutantでもrifamycin B産生をある程度保つことから、shikimate pathwayのgeneが代替していると考えられる。 ACC P43877 PmId PMID 8170389: Characterization of a 3-dehydroquinase gene from Actinobacillus pleuropneumoniae with homology to the eukaryotic genes qa-2 and QUTE. (Mol Microbiol. , 1994) Curator's comment: Blast id48%, 2e-28 Actinobacillus pleuropneumoniae_aroQ 3-dehydroquinate dehydratase(EC 4.2.1.10) HAMAP MF_00169 template 大腸菌aroD(classII)を相補するものとしてクローニングされた。aroDとは相同性がない。 ACC Q848A7 NITE Gelda_00200 PmId PMID 
- ahba-B (Gelda2_00280, AY952143 4058-5224, +): putative 3-amino-5-hydroxybenzoic acid synthase/UDP-3-keto-D-glucose aminotransferase putative AHBA synthase/UDP-3-keto-D-glucose aminotransferase. AHBA; 2.2 modification addition of starter unit; EC 4.2.1.144
  note: ORF5; 3-amino-5-hydroxybenzoate synthase; AHBA biosynthetic pathway
  PMID 16085885: Insights into the biosynthesis of the benzoquinone ansamycins geldanamycin and herbimycin, obtained by gene sequencing and disruption. (Appl Environ Microbiol. , 2005) Curator's comment: herbimycin生合成系gene clusterのクローニングを行い、同じbenzoquinone ansamycin系のgeldanamycin のgene clusterと比較し、一部の遺伝子欠損株を作成してその生合成における関与を調べた文献。 gdm PKS clusterから30kb以上離れたところにあるgeldanamycinに関連するAHBA生合成clusterを同定し、配列解析から6つのORFsを明らかにしている。 ahba-B : AHBA-synthase ahba-Bのdeletion mutantは一貫してgeldanamycinを産生できない。 ahba-B disruption mutantへAHBAを与えたら、完全にgeldanamycin産生を回復した。 Related Reference ACC O52552 NITE Rifam_00310 PmId PMID 9497318: 3-Amino-5-hydroxybenzoic acid synthase, the terminal enzyme in the formation of the precursor of mC7N units in rifamycin and related antibiotics. (J Biol Chem. , 1998) PMID 10433690: Crystal structure of 3-amino-5-hydroxybenzoic acid (AHBA) synthase. (Biochemistry. , 1999) PMID 12207505: Characterization of the early stage aminoshikimate pathway in the formation of 3-amino-5-hydroxybenzoic acid: the RifN protein specifically converts kanosamine into kanosamine 6-phosphate. (J Am Chem Soc. , 2002) PMID 21081954: The biosynthesis of 3-amino-5-hydroxybenzoic acid (AHBA), the precursor of mC7N units in ansamycin and mitomycin antibiotics: a review. (J Antibiot (Tokyo). , 2011) Curator's comment: Blast id71%, 1e-157 Amycolatopsis mediterranei_rifK RifK [DoBISCUIT]AHBA synthase/UDP-3-ketoglucose aminotransferase --- [PMID: 9497318](1998) S699株使用。 gene name表記なし。AHBA synthase配列記載
- ahba-1a (Gelda2_00290, AY952143 5221-6345, +): putative UDP-glucose C-3 dehydrogenase. AHBA; 2.2 modification addition of starter unit
  note: ORF6; AHBA biosynthetic pathway
  PMID 16085885: Insights into the biosynthesis of the benzoquinone ansamycins geldanamycin and herbimycin, obtained by gene sequencing and disruption. (Appl Environ Microbiol. , 2005) Curator's comment: herbimycin生合成系gene clusterのクローニングを行い、同じbenzoquinone ansamycin系のgeldanamycin のgene clusterと比較し、一部の遺伝子欠損株を作成してその生合成における関与を調べた文献。 gdm PKS clusterから30kb以上離れたところにあるgeldanamycinに関連するAHBA生合成clusterを同定し、配列解析から6つのORFsを明らかにしている。 ahba-1a: Oxidoreductase (DAHP synthesis) 詳細記載なし。 Related Reference ACC Q7BUE1 NITE Rifam_00320 PmId PMID 11278540: Mutational analysis and reconstituted expression of the biosynthetic genes involved in the formation of 3-amino-5-hydroxybenzoic acid, the starter unit of rifamycin biosynthesis in amycolatopsis Mediterranei S699. (J Biol Chem. , 2001) PMID 12207504: Kanosamine biosynthesis: a likely source of the aminoshikimate pathway's nitrogen atom. (J Am Chem Soc. , 2002) PMID 12207505: Characterization of the early stage aminoshikimate pathway in the formation of 3-amino-5-hydroxybenzoic acid: the RifN protein specifically converts kanosamine into kanosamine 6-phosphate. (J Am Chem Soc. , 2002) PMID 21081954: The biosynthesis of 3-amino-5-hydroxybenzoic acid (AHBA), the precursor of mC7N units in ansamycin and mitomycin antibiotics: a review. (J Antibiot (Tokyo). , 2011) Curator's comment: Blast id58%, 2e-99 Amycolatopsis mediterranei _rifL RifL [DoBISCUIT]UDP-glucose C-3 dehydrogenase --- [PMID: 11278540](2001) rifamycinと関連ansamycinsのPKS starter 3-amino-5-hydr
- ahba-1b (Gelda2_00300, AY952143 6575-7270, +): putative hydrolase. AHBA; 2.2 modification addition of starter unit
  note: ORF7; AHBA biosynthetic pathway
  PMID 16085885: Insights into the biosynthesis of the benzoquinone ansamycins geldanamycin and herbimycin, obtained by gene sequencing and disruption. (Appl Environ Microbiol. , 2005) Curator's comment: herbimycin生合成系gene clusterのクローニングを行い、同じbenzoquinone ansamycin系のgeldanamycin のgene clusterと比較し、一部の遺伝子欠損株を作成してその生合成における関与を調べた文献。 gdm PKS clusterから30kb以上離れたところにあるgeldanamycinに関連するAHBA生合成clusterを同定し、配列解析から6つのORFsを明らかにしている。 ahba-1b: Phosphatase (DAHP synthesis) 詳細記載なし。 Related Reference ACC O52553 NITE Rifam_00330 PmId PMID 11278540: Mutational analysis and reconstituted expression of the biosynthetic genes involved in the formation of 3-amino-5-hydroxybenzoic acid, the starter unit of rifamycin biosynthesis in amycolatopsis Mediterranei S699. (J Biol Chem. , 2001) PMID 12207505: Characterization of the early stage aminoshikimate pathway in the formation of 3-amino-5-hydroxybenzoic acid: the RifN protein specifically converts kanosamine into kanosamine 6-phosphate. (J Am Chem Soc. , 2002) Curator's comment: Blast id70%, 4e-71 Amycolatopsis mediterranei_rifM RifM [DoBISCUIT]putative hydrolase --- [PMID: 11278540](2001) rifamycinと関連ansamycinsのPKS starter 3-amino-5-hydroxybenzoic acid (AHBA)の生合成経路について調査。関連遺伝子の不活化、異種性発現、中間体を基質とした反応確認など。 RifM: phosphatase rifMは、PKSのstarter unitであるAHBAの合成に必要十分な7genes(rifG, H, J, K, L, M, N)のひとつだが、rifH, G, Jと異なりshikimate pathway関連遺伝子には似ていない。 rifM mutantの実験から、AHBA生合成の早期段階で作用し、aminoDAHP形成か、それより前で関与することが示唆されている。 --- [PMID: 12207505](2002) A.mediterraneiのrifN 
- Gelda2_00310 (AY952143 8174-7542, -): putative RNA polymerase ECF-type sigma factor. 5.1 general function
  note: ORF8; ECF family; similar to Streptomyces coelicolor SCO0864 and SCO0866
  comment Blast id49%, 2e-29 Mycobacterium tuberculosis_sigC ECF RNA polymerase sigma factor SigC --- [PMID:10027986](1999) sigma factor genes sigA, B, C, D, E, F, H, I, Mの発現解析。 sigma-C (Rv2069) : ECF subfamily sigma factor --- [PMID:15049808](2004) sigCを欠いたmutantは有意に弱毒化され、感染したマウスが死ななくなった。 SigCは病原性関連遺伝子の発現を調節することをマイクロアレイと定量的RT-PCR解析で確認。 ACC Q848B1 NITE Gelda_00160 PmId PMID 16502293: Identification of AHBA biosynthetic genes related to geldanamycin biosynthesis in Streptomyces hygroscopicus 17997. (Curr Microbiol. , 2006) Curator's comment: Blast id90%, 3e-89 Streptomyces hygroscopicus 17997_gdnS Putative ECF-family sigma factor S. hygroscopicus 17997のcosmid libraryをスクリーニングしたところ、2つのlociに分離したAHBA生合成gene clustersが発見された。このclustersは配列相同性と遺伝子編成の比較からbenzenic AHBA gene cluster(gdn)とnaphthalenic AHBA gene cluster(shn)に分けられた。 当ORF(Fig. 1.(D)のun)を含むgdn cluster deleted mutantはgeldanamycin収量が75%減った。 最も保存されているgdnA, -O, -Pのdeleted mutantでもgeldanamycin収量が75%減った。
- Gelda2_00320 (AY952143 9155-8358, -): hypothetical protein. 5.4 hypothetical protein
  note: ORF9; similar to Streptomyces coelicolor SCO0865 and SCO0867
- Gelda2_00330 (AY952143 9269-10762, +): hypothetical protein. 5.4 hypothetical protein
  note: ORF10; similar to Streptomyces coelicolor SCO0863
- Gelda2_00010 (AY179507 11984-11301, -): putative amino acid exporter. 4.3 transport
  note: ORF16
  PMID 12586396: Cloning and characterization of a gene cluster for geldanamycin production in Streptomyces hygroscopicus NRRL 3602. (FEMS Microbiol Lett. , 2003) Curator's comment: ansamycin系抗生物質geldanamycin産生のgene clusterのクローニング、及び配列解析と遺伝子破壊による特性解析についての報告。 ORF16(227aa) : Efflux ORF16 と ORF17 はputative geldanamycin resistance and/or export genesの候補である。 ORF16 に関する機能実験無し。 Related Reference ACC C6GYU4 NITE Pimar_00010 PmId PMID 19505319: PimT, an amino acid exporter controls polyene production via secretion of the quorum sensing pimaricin-inducer PI-factor in Streptomyces natalensis. (Microb Cell Fact. , 2009) Curator's comment: Blast id87%, 1e-102 Streptomyces natalensis_pimT PimT protein pimaricin gene clusterに隣接するRhtB family amino-acid exporter PimTについての論文。 pimTのgene replacement mutantは、L-homoserine, L-serine, and L-homoserine lactoneへの感受性増加。相補で回復。 pimT発現はhomoserineとquorum-sensing pimaricin-inducer PI-factor(autoinducer)によって誘導される。 pimT deletion mutantはpimaricin産生を65%、PI産生を50%まで減らし、pimT相補、外因性PI-factorの添加でpimaricin産生は回復する。 これはPimTがPI-factor exporterとして使用されることを示す。 以上から、pimaricin産生はamino acid exporter PimTによるquorum sensing pimaricin-inducer PI-factorの分泌を介して調節されている。
- Gelda2_00020 (AY179507 12973-12071, -): hypothetical protein. 5.4 hypothetical protein
  note: similar to S. coelicolor SC3C8.01 (SC6382); ORF17
  PMID 12586396: Cloning and characterization of a gene cluster for geldanamycin production in Streptomyces hygroscopicus NRRL 3602. (FEMS Microbiol Lett. , 2003) Curator's comment: ansamycin系抗生物質geldanamycin産生のgene clusterのクローニング、及び配列解析と遺伝子破壊による特性解析についての報告。 ORF17(300aa) : Secreted protein ORF16 と ORF17 はputative geldanamycin resistance and/or export genesの候補である。 ORF17 に関する機能実験無し。
- Gelda2_00030 (AY179507 14036-13245, -): putative hydrolase. 5.1 general function
  note: similar to S. coelicolor SCF1.09 (SC0267); ORF18
  PMID 12586396: Cloning and characterization of a gene cluster for geldanamycin production in Streptomyces hygroscopicus NRRL 3602. (FEMS Microbiol Lett. , 2003) Curator's comment: ansamycin系抗生物質geldanamycin産生のgene clusterのクローニング、及び配列解析と遺伝子破壊による特性解析についての報告。 ORF18(263aa) : hydrolase ORF18に関する機能実験、詳細記載無し。 Related Reference ACC Q83WC8 PmId PMID 12542698: Role of Acinetobacter calcoaceticus 3,4-dihydrocoumarin hydrolase in oxidative stress defence against peroxoacids. (Eur J Biochem. , 2003) Curator's comment: Blast id28%, 2e-10 Acinetobacter calcoaceticus_dch Dihydrocoumarin hydrolase(EC 3.1.1.35) dchをE. coliで発現させて、aromatic lactonesに対するhydrolysis活性とmonochlorodimedonに対するorganic acid-assisted bromination活性の両方を持つことを示している。
- Gelda2_00040 (AY179507 14190-15074, +): putative AraC family transcriptional regulator. 4.1 transcriptional regulator
  note: AraC family; similar to S. coelicolor SC5A7.14 (SC6644) and SCF1.08c (SC0266); ORF19
  PMID 12586396: Cloning and characterization of a gene cluster for geldanamycin production in Streptomyces hygroscopicus NRRL 3602. (FEMS Microbiol Lett. , 2003) Curator's comment: ansamycin系抗生物質geldanamycin産生のgene clusterのクローニング、及び配列解析と遺伝子破壊による特性解析についての報告。 ORF19(294aa) : Transcriptional regulation ORF19 に関する機能実験無し。AraC family genesに相同性あり。 homologsが他の二次代謝gene clusterで見つかっていることから、gdm gene clusterの一部であると判断されている。 Family/Domain FD IPR018060 Curator's comment: [IPR018060] DNA binding HTH domain, AraC-type (Domain)
- Gelda2_00050 (AY179507 15885-15124, -): putative TetR family transcriptional regulator. 4.1 transcriptional regulator
  note: TetR family; similar to S. coelicolor 2SCD46.08 (SC4194); ORF20
  PMID 12586396: Cloning and characterization of a gene cluster for geldanamycin production in Streptomyces hygroscopicus NRRL 3602. (FEMS Microbiol Lett. , 2003) Curator's comment: ansamycin系抗生物質geldanamycin産生のgene clusterのクローニング、及び配列解析と遺伝子破壊による特性解析についての報告。 ORF20(253aa) : Transcriptional regulation ORF20 に関する機能実験無し。TetR family genesに相同性あり。 homologsが他の二次代謝gene clusterで見つかっていることから、gdm gene clusterの一部であると判断されている。 Related Reference ACC Q8KUE8 NITE Ansam_00020 PmId PMID 19609582: Constitutive overexpression of asm2 and asm39 increases AP-3 production in the actinomycete Actinosynnema pretiosum. (J Ind Microbiol Biotechnol. , 2009) Curator's comment: Blast id49%, 1e-08 Actinosynnema pretiosum subsp. auranticum_asm2 Transcriptional repressor putative transcriptional regulators asm2, asm29, and asm34と、putative regulatory protein asm39をsingle-site integrative vector pAP40 と multicopy replicative vector pREPにクローニング。 これをA. pretiosumへ戻して恒常的過剰産生させ、ansamitocin産生量への影響を見ている。 asm2はtranscriptional repressorであると考えられていたが、integrative vectorにあるときはansamitocin P-3産生の減少を、replicative vectorにあるときは増加をもたらした。 自発的な高産生株A. pretiosum mutantではasm2がdownregulateされていることがマイクロアレイ解析で示されている(unpublished data)。 asm2 or asm39の過剰発現によるansamitocin P-3産生増加は、生合成gene clusterの外側にある多面的なregulatorsを介した間接的な結果であるかもしれない。 ACC P39885 PmId PMID 1592820: The Streptomyces glaucescens TcmR protein represses transcription of the divergently oriented tcmR and tcmA genes by binding to an intergenic operator region. (J Bacteriol. , 1992) Curat
- gdmL (Gelda2_00060, AY179507 15869-17365, +): putative oxidoreductase. 5.1 general function
  note: putative FAD-dependent monooxygenase
  PMID 12586396: Cloning and characterization of a gene cluster for geldanamycin production in Streptomyces hygroscopicus NRRL 3602. (FEMS Microbiol Lett. , 2003) PMID 16085885: Insights into the biosynthesis of the benzoquinone ansamycins geldanamycin and herbimycin, obtained by gene sequencing and disruption. (Appl Environ Microbiol. , 2005) Curator's comment: [PMID:12586396](2003) ansamycin系抗生物質geldanamycin産生のgene clusterのクローニング、及び配列解析と遺伝子破壊による特性解析についての報告。 GdmL (479aa): Unknown GdmL に関する機能実験無し。 gdmL, gdmM and gdmPはC17 hydroxylation, C21 oxidation and C4,5 unsaturationを支配しそうだが、mutantsや発現タンパクで確認してみないと区別できない。 --- [PMID:16085885](2005) herbimycin生合成系gene clusterのクローニングを行い、同じbenzoquinone ansamycin系のgeldanamycin のgene clusterと比較し、一部の遺伝子欠損株を作成してその生合成における関与を調べた文献。 GdmL : Flavin-dependent monooxygenase gdmL欠損株を作成したが、geldanamycinの生合成に何の影響も見られなかった。この結果は、gdmLはgeldanamycin生合成に不要である、またはgdm領域以外にあるパラログ遺伝子にその機能を代償されていることを示す。 Related Reference PmId PMID 18600054: Characterization of tailoring genes involved in the modification of geldanamycin polyketide in Streptomyces hygroscopicus JCM4427. (J Microbiol Biotechnol. , 2008) Curator's comment: Streptomyces hygroscopicus JCM4427_gel1 geldanamycinポリケチドの修飾に関わる遺伝子について、変異株を作成し特性を調べた論文。 gel1(NRRL 3602株のgdmLと同等の遺伝子、GenBank未登録)を不活化した変異株を作成し、その代謝産物を分析したところ、geldanamycinの性質に目立った影響を与えなかったことから、gel1はgeldanamycin生合成では機能しない偽遺伝子であると結論付けている。 ACC Q58PK7 PmId PMID 16148009: Ablation of the otcC gene encoding a post-polyketide hydroxylase from the oxytetracyline b
- gdmX (Gelda2_00070, AY179507 17877-17407, -): hypothetical protein. 5.4 hypothetical protein
  note: similar to JadX and MmyY
  PMID 12586396: Cloning and characterization of a gene cluster for geldanamycin production in Streptomyces hygroscopicus NRRL 3602. (FEMS Microbiol Lett. , 2003) Curator's comment: ansamycin系抗生物質geldanamycin産生のgene clusterのクローニング、及び配列解析と遺伝子破壊による特性解析についての報告。 GdmX (156aa) : Unknown GdmXに関する機能実験、詳細記載無し。
- gdmAI gdmA1 (Gelda2_00080, AY179507 18508-39036, +): polyketide synthase. 1.1 PKS
  note: polyketide synthase; modules 0-3
  modules and substrates: 0; 1 methylmalonyl-CoA; 2 methoxymalonyl-ACP; 3 methylmalonyl-CoA
  domain order (lower case is inactive): A - PCP - KS - AT - DH - ER - KR - ACP - KS - AT - DH - ER - KR - ACP - KS - AT - KR - ACP
  PMID 12586396: Cloning and characterization of a gene cluster for geldanamycin production in Streptomyces hygroscopicus NRRL 3602. (FEMS Microbiol Lett. , 2003) PMID 16085885: Insights into the biosynthesis of the benzoquinone ansamycins geldanamycin and herbimycin, obtained by gene sequencing and disruption. (Appl Environ Microbiol. , 2005) PMID 16927319: Determination of the cryptic stereochemistry of the first PKS chain-extension step in ansamitocin biosynthesis by Actinosynnema pretiosum. (Chembiochem. , 2006) Curator's comment: [PMID:12586396](2003) ansamycin系抗生物質geldanamycin産生のgene clusterのクローニング、及び配列解析と遺伝子破壊による特性解析についての報告。 GdmA1 (6842aa) : PKS modules 0-3 Loading (AL-X-ACP) Module 1 (KS-AT-DH-ER-KR-ACP) Module 2 (KS-AT-DH-ER-KR-ACP) Module 3 (KS-AT-KR-ACP) 機能実験無し。 starter unitは3-amino-5-hydroxybenzoic acid (AHBA) --- [PMID:16085885](2005) herbimycin生合成系gene clusterのクローニングを行い、同じbenzoquinone ansamycin系のgeldanamycin のgene clusterと比較し、一部の遺伝子欠損株を作成してその生合成における関与を調べた文献。 GdmAI : PKS modules 0 to 3 Loading (AL0-X-ACP0) Module 1 (KS-AT-DH-ER-KR-ACP) Module 2 (KS-AT-DH-ER-KR-ACP) Module 3 (KS-AT-KR-ACP) gdmAI破壊株はgeldanamycinを合成できなかった。 --- [PMID:16927319](2006) AHBA非産生mutantとN-acetylcysteamine (SNAC) thioestersを用いて立体配置を確認。 最初の鎖伸長ステップで同じ基質(AHBA と methylmalonyl-CoA)を使用するansamitocinとgeldanamycinでは、どちらでもSではなくR enantiomerを利用する。 Related Reference ACC Q49BE1 NITE Herb_00170 PmId PMID 16085885: Insights into the biosynthesis of the benzoquinone ansamycins geldanamycin and herbimycin, obta
- gdmAII gdmA2 (Gelda2_00090, AY179507 39094-49401, +): polyketide synthase. 1.1 PKS
  note: polyketide synthase; modules 4-5
  modules and substrates: 4 methylmalonyl-CoA; 5 methoxymalonyl-ACP
  domain order (lower case is inactive): KS - AT - DH - KR - ACP - KS - AT - KR - ACP
  PMID 12586396: Cloning and characterization of a gene cluster for geldanamycin production in Streptomyces hygroscopicus NRRL 3602. (FEMS Microbiol Lett. , 2003) PMID 16085885: Insights into the biosynthesis of the benzoquinone ansamycins geldanamycin and herbimycin, obtained by gene sequencing and disruption. (Appl Environ Microbiol. , 2005) Curator's comment: [PMID:12586396](2003) ansamycin系抗生物質geldanamycin産生のgene clusterのクローニング、及び配列解析と遺伝子破壊による特性解析についての報告。 GdmA2 (3435aa) : PKS modules 4-5 Module 4 (KS-AT-DH-KR-ACP) Module 5 (KS-AT-KR-ACP) GdmA2に関する機能実験無し。 --- [PMID:16085885](2005) herbimycin生合成系gene clusterのクローニングを行い、同じbenzoquinone ansamycin系のgeldanamycin のgene clusterと比較し、一部の遺伝子欠損株を作成してその生合成における関与を調べた文献。 GdmAII PKS : modules 4 and 5 Module 4 (KS-AT-DH-KR-ACP) Module 5 (KS-AT-KR-ACP) GdmAII に関する機能実験無し。
- gdmAIII gdmA3 (Gelda2_00100, AY179507 49428-61118, +): polyketide synthase. 1.1 PKS
  note: polyketide synthase; modules 6-7
  modules and substrates: 6 malonyl-CoA; 7 methylmalonyl-CoA
  domain order (lower case is inactive): KS - AT - DH - ER - KR - ACP - KS - AT - DH - KR - ACP
  PMID 12586396: Cloning and characterization of a gene cluster for geldanamycin production in Streptomyces hygroscopicus NRRL 3602. (FEMS Microbiol Lett. , 2003) PMID 16085885: Insights into the biosynthesis of the benzoquinone ansamycins geldanamycin and herbimycin, obtained by gene sequencing and disruption. (Appl Environ Microbiol. , 2005) Curator's comment: [PMID:12586396](2003) ansamycin系抗生物質geldanamycin産生のgene clusterのクローニング、及び配列解析と遺伝子破壊による特性解析についての報告。 GdmA3 (3896aa) : PKS modules 6-7 Module 6 (KS-AT-DH-ER-KR-ACP) Module 7 (KS-AT-DH-KR-ACP) GdmA3に関する機能実験無し。 --- [PMID:16085885](2005) herbimycin生合成系gene clusterのクローニングを行い、同じbenzoquinone ansamycin系のgeldanamycin のgene clusterと比較し、一部の遺伝子欠損株を作成してその生合成における関与を調べた文献。 GdmAIII : PKS modules 6 and 7 Module 6 (KS-AT-DH-ER-KR-ACP) Module 7 (KS-AT-DH-KR-ACP) GdmAIII に関する機能実験無し。 Related Reference ACC Q06BM4 NITE Gelda_00010 PmId PMID 18214443: The LuxR family members GdmRI and GdmRII are positive regulators of geldanamycin biosynthesis in Streptomyces hygroscopicus 17997. (Arch Microbiol. , 2008) Curator's comment: Streptomyces hygroscopicus 17997 でのgeldanamycin生合成clusterにある対応遺伝子(fragment)。